MNXR116652: 1-O-(2-acetamido-2-deoxy-alpha-D-glucopyranosyl)-1D-myo-inositol-3-phosphate phosphohydrolase

Reaction: 1D-myo-inositol 2-acetamido-2-deoxy-alpha-D-glucopyranoside 3-phosphate + H2O = 1D-myo-inositol 2-acetamido-2-deoxy-alpha-D-glucopyranoside + phosphate
Mass and charge balanced.
Compounds:
- 1D-myo-inositol 2-acetamido-2-deoxy-alpha-D-glucopyranoside 3-phosphate (MNXM2596; chebi:58892), C14H24NO14P, charge -2, SMILES CC(=O)N[C@H]1[C@@H](O[C@@H]2[C@H](O)[C@H](OP(=O)([O-])[O-])[C@@H](O)[C@H](O)[C@H]2O)O[C@H](CO)[C@@H](O)[C@@H]1O
- H2O (WATER; mnx:WATER), H2O, charge 0, SMILES [H]O[H]
- 1D-myo-inositol 2-acetamido-2-deoxy-alpha-D-glucopyranoside (MNXM732396; chebi:52442), C14H25NO11, charge 0, SMILES CC(=O)N[C@H]1[C@@H](O[C@@H]2[C@H](O)[C@H](O)[C@@H](O)[C@H](O)[C@H]2O)O[C@H](CO)[C@@H](O)[C@@H]1O
- phosphate (MNXM9; chebi:43474), HO4P, charge -2, SMILES [H]OP(=O)([O-])[O-]
EC numbers: 3.1.3.-

The same reaction in each source database:
- KEGG R12125 (1-O-(2-acetamido-2-deoxy-alpha-D-glucopyranosyl)-1D-myo-inositol-3-phosphate phosphohydrolase): 1-O-(2-Acetamido-2-deoxy-alpha-D-glucopyranosyl)-1D-myo-inositol 3-phosphate + H2O <=> 1-O-(2-Acetamido-2-deoxy-alpha-D-glucopyranosyl)-1D-myo-inositol + Orthophosphate
- MetaCyc RXN-11015 (mycothiol glycosyltransferase): 1-O-(2-acetamido-2-deoxy-alpha-D-glucopyranosyl)-1D-myo-inositol 3-phosphate + H2O => 1-(2-acetamido-2-deoxy-alpha-D-glucopyranosyl)-1D-myo-inositol + phosphate
- Rhea 26184: 1D-myo-inositol 2-acetamido-2-deoxy-alpha-D-glucopyranoside 3-phosphate + H2O = 1D-myo-inositol 2-acetamido-2-deoxy-alpha-D-glucopyranoside + phosphate
- ModelSEED rxn21315 (mycothiol glycosyltransferase; RXN-11015.c): H2O + 1-O-(2-acetamido-2-deoxy-alpha-D-glucopyranosyl)-D-myo-inositol-3-phosphate = Phosphate + 1-O-[2-(Acetylamino)-2-deoxy-alpha-D-glucopyranosyl]-D-myo-Inositol
